Xylazine
Canis lupus familiaris, Comparative Toxicogenomics Database, MeSH D014991

Effects on cell and tissue processes:
- Atropine promotes the reaction [[Xylazine co-treated with Ketamine] results in decreased regulation of blood pressure], in Heart Ventricles (PMID 3421774)
- Atropine promotes the reaction [[Xylazine co-treated with Ketamine] results in decreased regulation of blood pressure], in Aorta (PMID 3421774)
- [Xylazine co-treated with Ketamine] results in decreased regulation of blood pressure, in Heart Ventricles (PMID 3421774)
- [Xylazine co-treated with Ketamine] results in decreased regulation of blood pressure, in Aorta (PMID 3421774)
- Atropine promotes the reaction [[Xylazine co-treated with Ketamine] results in increased regulation of heart rate], in Heart (PMID 3421774)
- [Xylazine co-treated with Ketamine] results in increased regulation of heart rate, in Heart (PMID 3421774)
- midaglizole inhibits the reaction [Xylazine results in increased vasoconstriction], in Pulmonary Veins (PMID 2565395)
- Xylazine affects vasoconstriction, in Coronary Vessels, Arteries (PMID 2450235)
- Xylazine results in increased vasoconstriction, in Pulmonary Veins (PMID 2565395)
- Xylazine affects vasodilation, in Coronary Vessels, Arteries (PMID 2450235)
